C1x-C1x:C5x+*-*+O7x:C1y-C1y; C5x-C7x:C1x+*-*+O7x:C1y+O5x-C1y+O6a
KEGG reaction class RC01504 (atom-type changes at the reaction centre, the different atoms and the matched atoms)

[Substrate-product pairs]
- Brassinolide / Castasterone
- (1S,4R)-Iso-dihydrocarvone / (3S,6R)-6-Isopropenyl-3-methyl-2-oxo-oxepanone
- (1S,4S)-Dihydrocarvone / (3S,6S)-6-Isopropenyl-3-methyl-2-oxo-oxepanone
- Teasterone / 7-Oxateasterone
- Typhasterol / 7-Oxatyphasterol
- Pentalenolactone D / 1-Deoxy-11-oxopentalenate

[Reactions]
- (1S,4R)-Iso-dihydrocarvone + NADPH + Oxygen + H+ <=> (3S,6R)-6-Isopropenyl-3-methyl-2-oxo-oxepanone + NADP+ + H2O (R06388)
- (1S,4S)-Dihydrocarvone + NADPH + Oxygen + H+ <=> (3S,6S)-6-Isopropenyl-3-methyl-2-oxo-oxepanone + NADP+ + H2O (R06389)
- Castasterone + [Reduced NADPH---hemoprotein reductase] + Oxygen <=> Brassinolide + [Oxidized NADPH---hemoprotein reductase] + 2 H2O (R07471)
- Teasterone + [Reduced NADPH---hemoprotein reductase] + Oxygen <=> 7-Oxateasterone + [Oxidized NADPH---hemoprotein reductase] + 2 H2O (R08840)
- Typhasterol + [Reduced NADPH---hemoprotein reductase] + Oxygen <=> 7-Oxatyphasterol + [Oxidized NADPH---hemoprotein reductase] + 2 H2O (R08841)
- 1-Deoxy-11-oxopentalenate + NADPH + H+ + Oxygen <=> Pentalenolactone D + NADP+ + H2O (R10154)

[Pathways]
- Limonene degradation (rn00903)
- Brassinosteroid biosynthesis (rn00905)
- Biosynthesis of various antibiotics (rn00998)
- Metabolic pathways (rn01100)
- Biosynthesis of secondary metabolites (rn01110)

[Orthologs]
- brassinosteroid 6-oxygenase / brassinolide synthase [EC:1.14.14.179 1.14.14.180] (K12640)
- pentalenolactone D synthase [EC:1.14.13.170 1.14.13.171] (K18091)
- brassinosteroid 6-oxygenase / brassinolide synthase [EC:1.14.14.179 1.14.14.180] (K25959)
